An enzyme

[Reaction]
- oligosaccharide-diphosphodolichol + H2O = oligosaccharide phosphate + dolichyl phosphate

[Reactions in KEGG]
- Dolichyl diphosphooligosaccharide + H2O <=> Oligosaccharide phosphate + Dolichyl phosphate (R04272)

[Substrates]
- oligosaccharide-diphosphodolichol; H2O

[Products]
- oligosaccharide phosphate; dolichyl phosphate

Name of this enzyme: oligosaccharide-diphosphodolichol diphosphatase
EC 3.6.1.44
Class: Hydrolases > Acting on acid anhydrides > In phosphorus-containing anhydrides
Systematic name: oligosaccharide-diphosphodolichol phosphodolichohydrolase
Also called: oligosaccharide-diphosphodolichol pyrophosphatase

[History]
- EC 3.6.1.44 created 1992

[References]
- Belard M et al. Characterization of an oligosaccharide-pyrophosphodolichol pyrophosphatase activity in yeast. Biochem J 255:235-42 (1988) PMID:2848504
